Organism: Homo sapiens
Modification: dephosphorylation

Substrates and sites (the sources may list a subunit or partner of the modifying enzyme):
RALA: Ser183 [HPRD; PMID 17540176]; Ser194 [HPRD; PMID 17540176]

Enzyme: PPP2R1B
Protein name: Serine/threonine-protein phosphatase 2A 65 kDa regulatory subunit A beta isoform